Target family: Parathyroid hormone receptors
Class: G protein-coupled receptor

Members:
- PTH1 receptor: PTH1R (parathyroid hormone 1 receptor)
- PTH2 receptor: PTH2R (parathyroid hormone 2 receptor)